Curated lipid reactions of one Sus scrofa enzyme (SwissLipids):

- Prostaglandin H2 + [thioredoxin]-dithiol => Prostaglandin F2 + [thioredoxin]-disulfide [RHEA:28215]
- Prostamide F2alpha + [thioredoxin]-disulfide <= Prostaglandin H2-ethanolamine + [thioredoxin]-dithiol [RHEA:26375]

The entry described above is FAM213B (Prostamide/prostaglandin F synthase, A9CQL8), Sus scrofa.